L-asparagine biosynthesis in Streptococcus pyogenes serotype M12 (strain MGAS9429)

Class: Amino-acid biosynthesis

Sub-pathway: L-asparagine from L-aspartate (ammonia route)
Step 1 of 1: Aspartate--ammonia ligase, gene asnA (MGAS9429_Spy1263), UniProt Q1JKW9, EC 6.3.1.1
  L-aspartate + NH4(+) + ATP = L-asparagine + AMP + diphosphate + H(+) [RHEA:11372]
  Location: Cytoplasm
  Evidence for the pathway: by sequence model
